aristolochic acid I (part 1 of 4)
Homo sapiens, Comparative Toxicogenomics Database, MeSH C000228

Aristolochic acid I results in decreased expression of mRNA:
- AAAS, AADAT, AAGAB, AASDH, AASS, ABCA12, ABCA2, ABCB1, ABCB10, ABCB7, ABCC4, ABCC5, ABCD3, ABCE1, ABHD11, ABHD15, ABHD17C, ABI2, ABI3BP, ABTB3, ACACA, ACAD9, ACADSB, ACAT1, ACBD6, ACER3, ACOT13, ACSL3, ACSL4, ACSS3, ACTB, ACTL10, ACTL6A, ACTR3, ACTR3C, ACVR1, ACVR2B, ADAM10, ADAM12, ADAM17, ADAM22, ADAM9, ADAMTS1, ADAMTS5, ADAMTS9, ADAMTS9-AS1, ADAMTS9-AS2, ADARB1, ADAT1, ADCK1, ADCY3, ADCY8, ADD2, ADD3, ADGRA2, ADGRA3, ADGRB3, ADGRG6, ADGRL2, ADGRL3, ADK, ADNP, ADNP2, ADRB1, ADRB2, AEBP2, AFAP1, AFDN, AFF1, AFF3, AFG2A, AFTPH, AGAP1, AGFG1, AGL, AGO2, AGO4, AGPAT3, AGPAT4, AGPAT5, AGTPBP1, AHCTF1, AHCYL2, AHNAK, AHSA2P, AIDA, AIG1, AK2, AK4, AK4P1, AK7, AKAP6, AKAP7, AKT3, AKTIP, ALCAM, ALDH18A1, ALDH1L2, ALDH3A2, ALDH5A1, ALDH6A1, ALDOA, ALG10, ALG13, ALG14, ALG6, ALMS1, ALPK1, ALPK2, AMD1, AMDHD2, AMER1, AMIGO2, AMOTL2, ANAPC10, ANAPC4, ANK2, ANKIB1, ANKMY2, ANKRD10-IT1, ANKRD12, ANKRD17, ANKRD18B, ANKRD18EP, ANKRD26, ANKRD27, ANKRD33B, ANKRD34B, ANKRD36, ANKRD36B, ANKRD36C, ANKRD44, ANKRD50, ANKRD6, ANKS1B, ANKZF1, ANLN, ANO10, ANO5, ANO6, ANO7, ANP32A, ANP32B, ANP32E, ANTXR1, ANXA4, AP1S3, AP2B1, AP3B1, AP3M1 (PMID 33212167)
- AP3S1, AP4E1, APAF1, APBA2, APBB2, APEH, APOL1, APOOL, APP, APPL1, APPL2, APRT, AQR, ARAP2, ARB2A, ARFGAP3, ARFGEF1, ARFGEF3, ARFIP1, ARFRP1, ARG2, ARHGAP11A, ARHGAP12, ARHGAP19, ARHGAP21, ARHGAP24, ARHGAP28, ARHGAP29, ARHGAP32, ARHGAP35, ARHGAP39, ARHGAP4, ARHGAP42, ARHGAP44, ARHGAP5, ARHGAP6, ARHGAP8, ARHGEF12, ARHGEF26, ARHGEF39, ARHGEF4, ARHGEF6, ARHGEF7, ARID1A, ARID1B, ARID2, ARID3A, ARK2C, ARL1, ARL10, ARL15, ARL4A, ARL4C, ARL5A, ARL5B, ARL6, ARLN, ARMC1, ARMC2, ARMC3, ARMC8, ARMH3, ARMH4, ARPIN, ARRDC3, ARRDC4, ARSA, ARSB, ARSG, ARSJ, ASAP1, ASCC1, ASCC3, ASH1L, ASIC1, ASL, ASPH, ASPM, ASS1, ASTN2, ASXL2, ATAD2B, ATAD5, ATE1, ATF2, ATF6, ATF6B, ATF7IP, ATG10, ATG16L2, ATG4C, ATG5, ATP11A, ATP11B, ATP11C, ATP13A3, ATP1A1-AS1, ATP2B1, ATP5F1E, DMAC2L, MT-ATP6, ATP6AP2, ATP7A, ATP7B, ATP8A1, ATP9A, ATPAF1, ATRN, ATRNL1, ATRX, ATXN1, ATXN10, ATXN3, AUH, AURKA, AUTS2, B3GALNT1, B3GALT1, B3GALT6, B3GLCT, B3GNT5, B3GNT9, B4GALNT1, B4GALNT3, B4GALT2, B4GALT4, B4GALT5, B4GALT6, B4GALT7, B9D1, BAALC-AS1, BABAM2, BACE2, BACH1, BACH2, BAG2, BAIAP2L1, BANK1, BARD1, BAZ1B, BAZ2B, BBIP1, BBS2, BBS9, BBX, BCAS3, BCAT1, BCHE, BCKDHB, BCKDK (PMID 33212167)
- BCL2, BCL7A, BCLAF1, BCLAF3, BCOR, BDKRB2, BDNF, BEND3, BEND7, BGN, BHLHE40, BHLHE41, BICC1, BICD1, BICRAL, BIRC2, BIRC3, BIRC6, BLM, BLOC1S1, BLOC1S5, BLTP3A, BMAL1, BMP8B, BMPR1A, BMPR1B, BMPR2, BNC2, BNIP2, BNIP3, BNIP3L, BNIP3P1, BOK, BOLA3, BOLA3-DT, BORCS8, BPHL, BPTF, BRD10, BRD3OS, BRD7, BRD9, BRINP1, BRIP1, BRWD1, BRWD3, BTAF1, BTBD2, BTBD3, BTBD8, BTBD9, BTN3A1, BTN3A2, BUB1, BUB1B, BUD13, C14orf39, C17orf58, C1GALT1, C1GALT1C1, C1orf21, C1QL1, C1QL4, C2CD5, C2orf68, C2orf72, C3, C5, C5orf15, C6orf120, C6orf136, C8orf82, CA12, CA9, CAAP1, CACHD1, CACNA2D1, CACNA2D3, CACNB4, CADM1, CADPS2, CALD1, CALU, CAMK1D, CAMK2D, CAMK4, CAMKK1, CAMKMT, CAMTA1, CAND1, CAPN2, CAPRIN1, CAPRIN2, CAPZA1, CARD6, CARF, CARMIL1, GOLM2, CASD1, CASK, CASP8AP2, CAST, CASTOR3P, CATSPER2, CBLB, CBLN2, CBX3, CC2D1B, CC2D2A, CCBE1, CCDC112, CCDC125, CCDC14, CCDC146, CCDC149, CCDC167, CCDC171, CCDC177, CCDC183-AS1, CCDC191, CCDC47, CCDC6, CCDC61, CCDC71, CCDC80, CCDC85C, CCDC88C, CCDC91, CCL20, CCL28, CCN1, CCN2, CCNA2, CCNB1, CCNB2, CCNE2, CCNG1, CCNH, CCNY, CCNYL2, CCPG1, CCSAP, CCSER1, CCSER2, CD109, CD151, CD164, CD24, CD2AP, CD302 (PMID 33212167)
- CD46, CD58, CD59, CD99L2, CDC14B, CDC42BPA, CDC42BPB, CDC42SE2, CDC5L, CDC73, CDCA2, CDCA3, CDCA7, CDCA7L, CDH2, CDH6, CDIN1, CDK14, CDK17, CDK18, CDK5RAP2, CDK5RAP3, CDK6, CDK8, CDKAL1, CDKL5, CDKN1B, CDKN3, CDON, CDR2, CDS1, CDYL, CDYL2, CEBPA-DT, CEBPZ, CELF2, CELSR1, CENPC, CENPF, CENPH, CENPI, CENPK, CENPU, CEP112, CEP128, CEP135, CEP170, CEP170P1, CEP192, CEP44, CEP57, CEP68, CEP70, CEP83, CEP85L, CEPT1, CERCAM, CERKL, CERNA2, CERS6, CES1P1, CETN2, CFAP221, CFAP36, CFAP69, CFAP97, CFDP1, CFL2, CGGBP1, CGNL1, CGREF1, CHCHD5, CHCHD6, CHD1, CHD6, CHD7, CHD9, CHEK1, CHEK2, CHIC1, CHID1, CHM, CHML, CHMP2A, CHMP2B, CHMP6, CHORDC1, CHPF2, CHRAC1, CHRDL1, CHRM3, CHST14, CHST9, CHSY1, CHSY3, CHUK, CIB1, CISD3, CITED2, CKAP4, CKAP5, CLASP2, CLCC1, CLDN1, CLDN11, CLDN2, CLIC4, CLINT1, CLMN, CLN8-AS1, CLNS1A, CLOCK, CLSTN2, CLTC, IFT38, CLYBL, CMPK1, CMSS1, CMTM3, CMTM4, CNKSR2, CNNM1, CNOT1, CNOT10, CNOT11, CNOT2, CNOT4, CNOT6, CNOT6L, CNOT7, CNOT8, CNTLN, CNTN1, CNTN4, CNTN6, CNTNAP3B, COA3, COBLL1, COCH, COG2, COG5, COG6, COIL, COL11A1, COL14A1, COL15A1, COL18A1, COL22A1, COL4A5, COL5A1 (PMID 33212167)
- COL8A1, COL9A2, COLEC10, COMMD1, COMMD10, COMMD8, COMTD1, COP1, COPB2, COPG2, COPS6, COQ2, COQ3, COQ7, CORO2A, MT-CO1, MT-CO2, COX20, COX20P1, MT-CO3, CPAP, CPE, CPEB2, CPED1, CPNE3, CPNE8, CPQ, CPS1, CPSF2, CPSF3, CPSF4, CPSF6, CPXM1, CRACR2A, CRADD, CREB3L2, CREB5, CREBZF, CRIM1, CRISPLD1, CRMA, CRNDE, CRYBG3, CRYZL2P, CS, CSDE1, CSE1L, CSNK1G3, CSNK2A2, CSNK2A3, CSPP1, CSRNP3, CSRP2, CTBP1-DT, CTBP2, CTBS, CTCF, CTDSP1, CTDSPL2, CTHRC1, CTIF, CTNNA3, CTNNAL1, CTPS1, CTPS2, CTTNBP2, CTXN1, CUL1, CUL2, CUL3, CUL4A, CUL4B, CUL5, CUTC, CUX1, CWC22, CWC27, CWF19L2, CXCL5, CXXC5, CYB561D2, CYB5R3, CYB5R4, CYBB, CYBC1, CYCS, CYFIP2, CYP20A1, CYP24A1, CYP26C1, CYS1, MT-CYB, CZIB, DAAM1, DACH1, DACT1, DALRD3, DAPK1, DARS1, DARS2, DAW1, DAZAP2, DBF4, DBNDD1, DBNL, DCAF1, DCAF12L1, DCAF6, DCBLD1, DCBLD2, DCDC1, DCDC2, DCHS1, DCHS2, DCLRE1A, DCN, DCTN6, DCUN1D1, DCUN1D4, DDAH1, DDHD1, DDHD2, DDIT4, DDX10, DDX17, DDX18, DDX21, DDX3X, DDX46, DDX50, DDX59, DDX6, DDX60, DDX60L, DEAF1, DEFB1, DEK, DENND11, DENND1A, DENND1B, DENND2D, DENND4A, DENND4B, DENND5B, DENND6A, DENR, DEPDC1B, DEPTOR, DERA, DERL3 (PMID 33212167)
- DGAT1, DGKH, DGKI, DHCR7, DHFR2, DHRS13, DHRS2, DHRS7, DHX15, DHX32, DHX36, DHX40, DHX57, DIAPH2, DIAPH3, DICER1, DIMT1, DIP2B, DIP2C, DIPK2A, DIRAS3, DIS3L2, DISC1, DIXDC1, DLAT, DLD, DLEU2, DLG1, DLGAP5, DMAP1, DMBX1, DMD, DMXL1, DNAH5, DNAH7, DNAJB12, DNAJB14, DNAJC1, DNAJC10, DNAJC19, DNAJC21, DNAJC3, DND1P1, DNM1, DNM2, DNM3, DNPH1, DNTTIP2, DOCK1, DOCK10, DOCK11, DOCK2, DOCK4, DOCK7, DOCK9, DOK6, DOP1A, DORIP1, DPH6, DPY19L1, DPY19L2P1, DPY19L3, DPY19L4, DPYD, DPYSL2, DPYSL4, DRAM2, DRC8, DSC3, DSCAML1, DSE, DSTN, DTD1, DTNA, DTNB, DTWD2, DUSP7, DVL2, DYM, DYNC1I2, DYNC1LI2, DYNC2H1, DYRK1A, DYRK2, DZIP1, E2F3, E2F5, E2F7, EARS2, EBLN2, EBPL, ECD, ECI1, ECM1, ECPAS, ECT2, EDIL3, EEA1, EEF1A1, EEF1A1P5, EEF1A1P6, EEFSEC, EEIG2, EFCAB14, EFEMP1, EFHB, EFHD1, EFL1, EFNA3, EFNA5, EFR3A, EGFL7, EGFR, EGLN1, EGR2, EHBP1, EIF1AX, EIF1AXP1, EIF2A, EIF2AK3, EIF2S2P4, EIF3A, EIF3E, EIF3H, EIF4A2, EIF4BP3, EIF4E3, EIF4EBP1, EIF5B, ELAPOR2, ELAVL2, ELF1, ELF2, ELK4, ELMOD2, ELOVL2, ELOVL5, ELOVL6, ELOVL7, ELP4, EMB, EMC2, EMC9, EMG1, EML1, EML4, EMSLR, EMSY, ENAH, ENO1 (PMID 33212167)
- ENO2, ENOX2, ENPEP, ENPP1, ENPP3, ENSA, EOGT, EOLA2-DT, EP400, EPAS1, EPB41, EPB41L2, EPB41L3, EPB41L4B, EPC2, EPCAM, EPHA3, EPHA4, EPHA6, EPHA7, EPHB1, EPM2AIP1, EPN1, EPRS1, EPS15, EPS8L1, ERAP1, ERAP2, ERBIN, ERC1, ERCC2, ERCC6L, ERCC6L2, EREG, ERFE, ERG, ERGIC1, ERGIC2, ERLEC1, ERLIN1, ERMP1, ERO1A, ERP44, ERRFI1, ERVH-1, ERVK13-1, ERVK3-1, ERVMER34-1, ESAM-AS1, ESCO1, ESD, ESF1, ESRP2, ESRRG, ESYT1, ETAA1, ETFRF1, ETNK1, ETS1, ETV6, EVI5, EWSR1, EXOC1, EXOC2, EXOC3L4, EXOC4, EXOC5, EXOC6, EXOC6B, EXOSC10, EXOSC8, EXT1, EYA4, EZH2, F3, FAAP100, FADS1, FAF1, FAM107B, FAM110C, FAM111B, FAM114A1, FAM114A2, FAM117B, NIBAN1, FAM133B, FAM133DP, FAM135A, FAM13A, FAM157B, FAM161A, FAM161B, FAM162A, FAM168A, FAM171A1, FAM184A, ABITRAM, TASOR, TASOR2, FAM20B, FAM20C, MIMS1, FAM217B, FAM219A, FAM221A, FAM3C, DENND10, CYRIB, DIPK1A, DIPK1B, FAM76B, SACK1B, LRATD2, FAM86DP, FAM86EP, FAM8A1, CIBAR1, TSLIG3B, FANCB, FAR1, FARP1, FARS2, FARSB, FASTK, FASTKD1, FASTKD2, FAT1, FAT4, FBN1, FBN2, FBRSL1, FBXL17, FBXL3, FBXL4, FBXL7, FBXO11, FBXO34, FBXO4, FBXO41, FBXO5, FBXW7, FCHO2, FCHSD2, FDFT1, FEM1C, FER, FER1L4, FERMT1, FERMT2, FEZ2 (PMID 33212167)
- FGD4, FGF12, FGF2, FGFR2, FHIP1A, FHIP2A, FHIT, FHL1, FHOD3, FIBP, FICD, FIG4, FIGN, FIGNL1, FKBP14, FKBP3, FKBP9, FKTN, FMN1, FMNL2, FMR1, FN1, FNBP1L, FNBP1P1, FNBP4, FNDC3A, FNDC3B, FNIP1, FOCAD, FOSL2, FOXJ3, FOXN2, FOXN3, FOXP1, FOXP2, FPGT, FRA10AC1, FRAS1, FRG1BP, FRG1CP, FRMD3, FRMD4B, FRMD6, FRRS1, FRS2, FRY, FRYL, FSD1L, FSTL1, FTH1P7, FTO, FUBP1, FUOM, FUT8, FUT9, FXR1, FXYD2, FZD6, G2E3, G3BP1, G3BP2, G6PC3, GAB1, GABBR1, GABPA, GABPB1, GAL3ST1, GALE, GALK1, GALNT1, GALNT10, GALNT13, GALNT14, GALNT18, GALNT2, GALNT7, GAMT, GAPDH, GAPDHP1, GAREM1, GARNL3, GARS1, GAS2L3, GATAD2B, GATD1, GBA1, GBE1, GCA, GCAT, GCDH, GCLM, GCNT1, GCSH, GDAP2, GDF11, GDF6, GDI2, GDPD1, GEMIN4, GEMIN8, GFPT1, GFRA1, GINM1, GINS1, GINS2, GK, GLB1L2, GLG1, GLI2, GLI3, GLIPR1, GLIS3, GLMP, GLRB, GLS, GMCL1, GMDS, GMEB1, GMNN, GMPS, GNA13, GNAQ, GNAZ, GNB4, GNG11, GNG12, GNG4, GNG7, GNL3, GNPNAT1, GOLGA4, GOLGA6L9, GOLGA8A, GOLIM4, GOLM1, GOLPH3, GOLT1B, GORASP2, GOSR2, GPAA1, GPBP1, GPBP1L1, GPC3, GPC4, GPC6, GPD2, GPHN, GPI, GPR137B, GPR156 (PMID 33212167)
- GPR160, GPR180, GPR63, GPHRA, GPRIN3, GPS2, GPSM2, GPT2, GPX3, GPX8, GRAMD2B, GRB10, GRB14, GREB1L, GREM1, GRIA4, GRID1, GRIK2, GRIN1, GRIP1, GRK3, GRK6, GRSF1, GSAP, GSDME, GSK3B, GSN, GTF2I, GTF2IP1, GTPBP2, GUCY1A1, GUCY1A2, GULP1, GUSBP2, GUSBP9, GXYLT1, GXYLT2, GYG2, GYS1, H1-0, H2AZ2P1, H6PD, HACD2, HACE1, HAS2, HAT1, HAUS6P1, HAVCR1, HCFC1R1, HDAC2, HDAC4, HDAC8, HDDC3, HDGFL3, HDX, HEATR1, HEATR6, HECA, HECW2, HEMK2, HERC2P10, HERC3, HERC5, HERPUD1, HFM1, HGSNAT, HHAT, HIBADH, HIBCH, HIF1A, HIF1A-AS2, HILPDA, HINT3, HIPK2, HIPK3, HIRIP3, HIVEP3, HJURP, HK1, HK2, HLA-L, HLCS, HLTF, HMBOX1, HMBS, HMCN1, HMGA2, HMGB1, HMGB1P5, HMGB1P6, HMGB2, HMGB3, HMGCS1, HMGN1, HMGN2, HMGN3, HMGXB4, HNF1B, HNF4G, HNRNPA1, HNRNPA1L3, HNRNPA1P16, HNRNPA1P35, HNRNPA2B1, HNRNPA3, HNRNPD, HNRNPDL, HNRNPH1, HNRNPH2, HNRNPH3, HNRNPLP2, HNRNPR, HNRNPU, HNRNPUL1, HOMER1, HOOK1, HOXA10, HOXA10-AS, HOXA13, HOXA9, HOXC4, HP1BP3, HPF1, HPGD, HPRT1, HPS3, HS2ST1, HS3ST3B1, HS6ST2, HSD11B2, HSD17B12, HSD17B4, HSD17B8, HSP90B1, HSPA13, HSPA4L, HSPA5, HSPA9, HSPD1, HSPD1P1, HSPE1P2, HTRA1, HUNK, HUS1, HYAL2, IAH1, IARS1, IARS2, IBTK, ICE1 (PMID 33212167)
- ID1, ID2, ID3, ID4, IDE, IDH1, IDH3G, IDI1, IER3IP1, IER5L, IFFO2, IFI35, IFI44, IFI44L, IFIT5, IFT122, IFT140, IFT172, IFT25, IFT52, IFT56, IFT70A, IFT70B, IFT80, IFT81, IFT88, IGF1R, IGF2BP2, IGF2BP3, IGFBP3, IGFBP5, IGFN1, IGSF3, IKBIP, IKZF2, IL15, IL1RAP, IMMP2L, IMMT, IMPACT, BPNT2, ING3, INHBA, INO80D, INPP4B, INPP5F, INSIG1, INSIG2, INSR, INSYN2B, INTS13, INTS4, INVS, IPO11, IPO5, IPO7, IPO8, IQCA1-AS1, IQGAP1, IQSEC1, IRAK1BP1, IRAK3, IREB2, IRF3, IRS2, ISM1, CRPPA, ITCH, ITFG1, ITFG2, ITGA1, ITGA2, ITGA4, ITGA6, ITGAV, ITGB1, ITGB6, ITGB8, ITPK1, ITPR1, ITPR2, ITPRID2, IVNS1ABP, IWS1, JADE1, JADE3, JAK1, JAM3, JARID2, JDP2, JMJD1C, JMJD4, JMJD8, JPH1, JRK, KANK1, KANSL1, KANSL1L, KAT5, KAT6B, KATNA1, KATNAL2, KATNB1, KATNBL1, KAZN, KBTBD11, KBTBD7, KCNC3, KCND3, KCNIP1, KCNJ15, KCNJ3, KCNK2, KCNK3, KCNMA1, KCNQ5, KCNS1, KCNS3, KCNT2, KCTD11, KCTD12, KCTD15, KCTD17, KCTD20, KCTD3, POGLUT3, KDELR3, KDM1B, KDM2B, KDM3A, KDM3B, KDM4C, KDM6A, KDM7A, KEL, KHK, KIAA0232, KIAA0319L, KIAA0753, KIAA1328, KIAA1549L, KIAA1586, KIAA1671, KIAA1958, KIF11, KIF12, KIF13A, KIF14, KIF15, KIF16B (PMID 33212167)
- KIFBP, KIF20B, KIF21A, KIF21B, KIF23, KIF24, KIF26B, KIF2A, KIF5C, KISS1R, KITLG, KIZ, KLF12, KLF13, KLF3, KLF7, KLF7-IT1, KLHDC2, KLHDC9, KLHL12, KLHL13, KLHL14, KLHL23, KLHL29, KLHL2P1, KLHL5, KLHL9, KMT2C, KMT2E, KMT5B, KNL1, KNTC1, KPNA3, KPNA4, KPNB1, KRAS, KRIT1, KRR1P1, KTN1, KYAT3, KYNU, L1CAM, L3MBTL4, LAMA5, LAMC1, LAMP2, LAPTM4B, LARGE1, LARP1, LARP1B, LARP4B, LARP7, LARS1, LATS1, LBR, LCLAT1, LCORL, LDAH, LDHA, LDHAP3, LDHAP4, LDHB, LDLRAD3, LEF1, LENG1, LENG9, LEO1, LEPR, LFNG, LGR4, LHFPL2, LHFPL3-AS2, LHFPL6, LHPP, LIF, LIF-AS2, LIFR, LIG3, LIMCH1, LIMD2, LIMS1, LIN7A, LIN9, LINC00106, LINC00235, LINC00342, LINC00472, LINC00963, LINC01238, LINC01239, LINC01322, LINC01422, LINC01559, LINC01781, LINC02274, LINC02593, LINGO2, LIPT1, LITAF, LIX1, LMAN1, LMBR1, LMBRD1, LMNB1, LMO7, LNCSRLR, LNPEP, LNPK, LNX2, LONP1, LONP2, LONRF1, LOX, LOXL1-AS1, LOXL2, LPAR1, LPCAT1, LPCAT4, LPGAT1, LPIN3, LPP, LRAT, LRBA, LRCH1, LRFN5, LRIG1, LRIG3, LRMDA, LRP1, LRP1B, LRP5, LRP6, LRP8, LRPPRC, LRRC1, LRRC15, LRRC40, LRRC4C, LRRC75B, LRRC8B, LRRC8C, LRRC8D, LRRCC1, LRRFIP1, LRRIQ1, LSAMP, LSM14A, LTBP1, LTBP2, LTN1 (PMID 33212167)
- LTV1, LUCAT1, LUZP1, LYN, LYPD6, LYPLA1, LZIC, LZTFL1, MACIR, MACROD1, MACROH2A2, MAGED1, MAGED2, MAGI1, MAGI2, MAGOHB, MAL2, MALT1, MAMDC4, MAML2, MAN1A1, MAN1A2, MAN2A1, MAN2C1, MANEA, MANEAL, MAOA, MAP1B, MAP2, MAP2K4, MAP2K5, MAP2K6, MAP3K1, MAP3K15, MAP3K2, MAP3K20, MAP3K21, MAP3K4, MAP3K5, MAP3K8, MAP4, MAP4K3, MAP4K3-DT, MAP4K5, MAP6, MAP7, MAP7D3, MAP9, MAPK1, MAPK10, MAPK1IP1L, MAPK8, MAPK9, MAPRE1, MAPT, MARCHF6, MARCHF7, MARCHF8, MARCKS, MAT2A, MATN2, MATN3, MBD5, MBD6, MBLAC2, MBNL1, MBNL2, MBNL3, MBOAT1, MBOAT2, MBTPS2, MCF2L, MCM3, MCM3AP-AS1, MCM4, MCM5, MCM6, MCRIP1, MCTP1, MCTP2, MDGA2, SAXO6, ME1, MED11, MED12L, MED13, MED13L, MED21, MED22, MED23, MEI4, MEIOB, MEIS1, MEIS2, MEMO1P1, MET, METAP1, METTL1, METTL14, METTL15, METTL18, METTL21A, METTL23, METTL25, METTL25B, METTL26, METTL4, METTL5, MFF, MFHAS1, MFN1, MFSD6, MGA, MGAT4C, MGAT5, MGMT, MIA2, MIB1, MICOS13, MICU2, MID2, MIDEAS, MIEN1, MIER1, MILIP, MINAR1, MINDY2, MIPOL1, MIR155HG, MIR210HG, MIR221, MIR222HG, MIR3142HG, MIR4435-2HG, MIR4453HG, MIR924HG, MIS18BP1, MITF, MLH1, MLH3, MLLT10, MLLT3, MLST8, MLX, MMAA, MMACHC, MME, MMP16, MMP7, MMS22L (PMID 33212167)
- MMUT, MNS1, MOB1B, MOB3A, MOB3B, MOB4, MON2, MORC4, MORF4L2, MOV10, MOXD1, MPDU1, MPDZ, MPG, MPHOSPH9, MPI, MPND, PALS2, MPP7, MRE11, MROH1, MRPL16, MRPL19, MRPL24, MRPS14, MRPS31, MRTFB, MSC-AS1, MSH2, MSH3, MSH6, MSI2, MSL2, MSMO1, MSNP1, MSR1, MSRA, MT1E, MT1X, MT2A, MTAP, MTATP6P1, MTBP, MTCL1, MTCO1P12, MTCO2P12, MTCO3P12, MTDH, MTF2, MTFR1L, MTFR2, MTHFD1L, MTHFD2L, MTMR2, MTMR4, MTND2P28, MTPAP, MTR, MTRES1, MTREX, MUC22, MUS81, MVB12B, MXI1, MYB, MYBBP1A, MYC, MYCBP2, MYH10, MYL12B, MYL7, MYL9, MYLK, MYO1B, MYO1D, MYO1E, MYO3A, MYO5A, MYO9A, MYT1, N4BP2, N4BP2L2, NAA15, NAA35, NAA40, NAALADL2, NAB1, NACA, NADK2, NAE1, NAGA, NALF1, NAMPT, NAMPTP1, NANOS1, NAP1L1, NASP, NAT10, NAXE, NBAS, NBEA, NBN, NCAPG, NCBP1, NCBP2, NCK1, NCKAP1, NCKAP5, NCKAP5-AS2, NCKIPSD, NCOA1, NCOA2, NCOA5, NCOA6, NCOA7, NCOR1, MT-ND2, MT-ND3, MT-ND4, MT-ND4L, MT-ND5, MT-ND6, NDC1, NDE1, NDRG1, NDRG3, NDRG4, NDUFA3, NDUFA5, NDUFAF3, NDUFS4, NEAT1, NEBL, NECAB1, NECAB3, NECTIN3, NEDD1, NEDD4, NEGR1, NEK11, NEK3, NEK6, NEK7, NELFE, NEMF, NEMP2, NEO1, NEURL1B, NEXN, NF1 (PMID 33212167)
- NFATC3, NFE2L1, NFE2L3, NFIA, NFIB, NFKBIZ, NFS1, NFX1, NFYB, NHLRC2, NHS, NID1, NID2, NIF3L1, NIN, NIPAL2, NIPBL, NIPSNAP1, NIPSNAP2, NIT1, NIT2, NKD1, NKPD1, NKTR, NLGN1, NLGN4Y, NLN, NLRP3P1, NME3, NME7, NMNAT3, NMRAL1, NMT2, NNT, NOG, NOL10, NOL3, NOL4L, NOP14-AS1, NOP58, NOVA1, NPAS2, NPEPPS, NPHP1, NPHP3, NPM1, NPM1P27, NPNT, NPY1R, NR1D2, NR2C1, NR2C2, NR2F2, NR2F2-AS1, NR3C1, NR3C2, NR6A1, NRAS, NRBP2, NRCAM, NRDE2, NREP, NRG1, NRGN, NRIP1, NRIP2, NRK, NRP1, NRXN3, NSFP1, NSMAF, NSMCE2, NSMCE4A, NSUN3, NT5C, NT5DC1, NT5E, NTAQ1, NTN4, NTNG1, NUBPL, NUCB1, NUCB2, NUCKS1, NUDT12, NUDT15, NUDT18, NUDT21, NUF2, NUP153, NUP155, NUP205, NUP35, NUP54, NUP88, NUS1, NUSAP1, NUTM2B-AS1, OCA2, OCEL1, OCIAD1, ODAD2, OFD1, OGA, OGDHL, OGFOD3, OGFRL1, OGG1, OGT, OLA1, OMA1, OPA1, OPLAH, OR2A4, ORAI2, ORC2, ORC3, ORC4, ORMDL2, OSBPL10, OSBPL1A, OSBPL3, OSBPL6, OSBPL8, OSGEPL1, OSGIN2, OSMR, OST4, OSTC, OTUD4, OTUD6B, OXR1, OXSR1, P3H3, P4HA1, P4HB, PABPC1, PABPC4, PABPC4L, PACS1, PACS2, PADI2, PAFAH1B1, PAICS, PAIP1, PAIP2, PALLD, PAM, PAN2, PAN3 (PMID 33212167)
- PANK1, PAPLN, PAPPA, PAPPA2, PAQR3, PAQR4, PAQR8, PARD3, PARD3B, PARD6B, PARG, PARM1, PARN, PARP11, PARP4, PARP8, PARPBP, PARVB, PASK, PATJ, PATL1, PAWR, PAX2, PAX8, PAX8-AS1, PAXIP1, PBK, PBRM1, PC, PCAT1, PCBP2, PCCA, PCCB, PCDH10-DT, PCDH7, PCDHGA10, PCDHGA7, PCDHGC3, PCGF5, PCLO, PCM1, PCMTD1, PCNA, PCNP, PCNX1, PCOLCE2, PCYOX1, PDAP1, PDCD10, PDCD4, PDCD6IP, PDCL, PDE10A, PDE11A, PDE12, PDE3B, PDE4D, PDE7A, PDE8A, PDF, PDGFA, PDGFC, PDHB, PDIA3, PDIA4, PDIA5, PDIA6, PDIK1L, PDK1, PDK3, PDLIM1, PDLIM5, PDLIM7, PDP1, PDS5A, PDS5B, PDSS2, PDZD8, PEAK1, PEG10, PELI1, PELI3, PEMT, PEX10, PEX11B, PEX12, PEX19, PEX7, PFKFB3, PFKL, PFN1P1, PGAM5, PGCKA1, PGGHG, PGK1, PGM2, PGM2L1, PGM3, PHACTR2, PHC1, PHEX, PHF10, PHF14, PHF2, PHF20L1, PHF3, PHGDH, PHIP, PHKA2, PHKB, PHLDA1, PHLDB1, PHLDB2, PHLPP2, PHPT1, PHTF2, PHYKPL, PI4K2B, PIAS1, PIAS2, PIAS3, PIBF1, PICALM, PID1, PIGA, PIGBOS1, PIGK, PIGN, PIGO, PIGQ, PIGU, PIK3AP1, PIK3C2A, PIK3C3, PIK3CA, PIK3CB, PIK3R1, PIK3R4, PIP4K2A, PIP5KL1, PIR, PITPNB, PITPNC1, PITPNM2, PJA2, PKIA, PKN2, PKP2, PKP4, PLA2R1 (PMID 33212167)
- PLAG1, PLAGL1, PLBD1, PLCB1, PLCB4, PLCG2, PLCH1, PLD1, PLEKHA1, PLEKHA2, PLEKHA5, PLEKHA8, PLEKHG2, PLEKHH1, PLEKHH2, PLEKHM3, PLEKHN1, PLK2, PLK4, PLOD2, PLP2, PLPP1, PLPPR5, PLTP, PLXDC2, PMFBP1, PMM2, PMPCB, PMS1, PNKP, PNN, PNPLA8, PNRC2, POC1B, PODXL, PODXL2, POFUT4, POGZ, POLA1, POLA2, POLE2, POLG2, POLR2B, POLR2L, POLR3B, POLR3G, PON2, POP5, POT1, POU2F1, PPA2, PPARA, PPARGC1A, PPAT, PPDPF, PPFIA4, PPHLN1, PPIG, PPIL4, PPM1A, PPM1B, PPM1H, PPM1M, PPOX, PPP1CB, PPP1CC, PPP1R11, PPP1R12A, PPP1R35, PPP1R3B, PPP1R3C, PPP1R3E, PPP1R9A, PPP2R2A, PPP2R2C, PPP2R3A, PPP2R3C, PPP2R5E, PPP3CA, PPP3CB, PPP3R1, PPP4R2, PPP4R4, PPP6R3, PPT1, PPTC7, PRDM15, PRDM5, PRELID2, PREP, PRIMA1, PRKAA2, PRKACB, PRKAG1, PRKAR2B, PRKCA, PRKCI, PRKCQ, PRKD1, PRKD3, PRKDC, PRKN, PRKX, PRMT3, PRMT6, PROS1, PROSER3, PRP4K, PRPF40A, PRPS2, PRR14L, PRR7, PRRC1, PRRC2C, PRRG1, PRRG4, PRSS12, PRTFDC1, PRTG, PSAT1, PSD3, PSG1, PSG9, PSIP1, PSMA3, PSMA3-AS1, PSMD1, PSMD14, PSMD6-AS2, PSME4, PTAR1, PTBP2, PTBP3, PTCH1, PTCHD1, PTEN, PTGER2, PTGES3, PTGES3P3, PTGFRN, PTK2, PTMA, PTMAP5, PTPN12, PTPN13, PTPN2, PTPN21, PTPN3, PTPN4, PTPRA (PMID 33212167)
- PTPRD, PTPRG, PTPRJ, PTPRK, PTPRM, PTPRU, PTRH2, PUM1, PUM2, PUM3, PUS7, PUSL1, PWWP3A, PXDN, PXYLP1, PYCR1, PYCR3, PYGO2, PYROXD1, QKI, QRICH1, QSER1, QTMAN, R3HCC1L, R3HDM2, RAB11FIP2, RAB1A, RAB20, RAB26, RAB28, RAB3GAP1, RAB3GAP2, RAB3IP, RAB6A, RAB8B, RABEP1, RABGAP1L, RABGGTB, RABL3, RAC3, RAD21, RAD23A, RAD23B, RAD51B, RAD54L, RAI1, RAI14, RALGAPA1, RALGAPA2, RALGPS1, RALGPS2, RANBP17, RANBP9, RAP1GDS1, RAP2C-AS1, RAPGEF2, RAPGEF5, RARS1, RARS2, RASA1, RASA2, RASA3, RASAL2, RASGRP1, RASSF2, RASSF8, RAVER2, RB1, RB1CC1, RBAK, RBBP7, RBBP8, RBFA, RBIS, RBL1, RBL2, RBM12, RBM12B, RBM15B, RBM17, RBM19, RBM25, RBM26, RBM27, RBM3, RBM39, RBM41, RBM43, RBM46, RBM6, RBMS1, RBMS1P1, RBMS3, RBMX, RBMXL1, RBPJ, RCAN3, RCCD1, RCN1, RCN2, RCOR1, RDX, RECK, REEP3, REEP5, RELCH, RELN, REPS2, RERG, RESF1, REST, REV1, REV3L, REX1BD, RFC4, RFX7, RGL1, RGS12, RGS17, RGS7, RHBDD1, RHOBTB3, RHOQ, RHOT1, RIC1, RICTOR, RIF1, RIMKLA, RIMKLB, RIMS1, RIMS2, RIMS3, RING1, RIOK1, RIOX2, RIPK2, RLF, RLIM, RMDN2, RNASEH2B, RNASEH2C, RNASET2, RND3, RNF128, RNF13, RNF144A, RNF144B, RNF145, RNF167, RNF170 (PMID 33212167)
- RNF2, RNF207, RNF208, RNF214, RNF215, RNF217, OBI1, RNF38, RNFT1, RNFT2, RNGTT, RNLS, RNMT, RNPEPL1, RNU6-26P, ROCK1, ROCK2, ROGDI, ROMO1, ROR1, RORA, ROS1, RPE, RPGR, RPGRIP1L, RPIA, RPL13AP25, RPL23A, RPL3, RPL36A, RPL3P4, RPRD2, RPS12P26, RPS29, RPS6KA2, RPS6KA3, RPS6KC1, RPSAP47, RRAGA, RRAGB, RRAS, RRAS2, RRBP1, RRM2, RSBN1, RSBN1L, RSL24D1, RSRC1, RSU1, RTL8B, RTN4, RTN4IP1, RUFY1, RUFY2, RUFY3, RXRA, RYK, SAA1, SAA2, SACM1L, SALL1, SAMD1, SAMD11, SAMD12, SAMD4A, SAMTOR, SANBR, SAP130, SAPCD2, SASH1, SASS6, SATB2, SBF2, SC5D, SCAF11, SCAF8, SCAMP1, SCAPER, SCARB2, SCD, SCD5, SCEL, SCFD1, SCFD2, SCIN, SCLT1, SCMH1, SCML2, SCP2, SCRN2, SDAD1, SDC2, SDK1, SEC22B, SEC23A, SEC24A, SEC24B, SEC24D, SEC31A, SEC61G, SEC63, SEH1L, SEL1L, SEL1L3, SELENON, SEMA3A, SEMA3C, SEMA3D, SEMA3E, SEMA5A, SEMA5B, SEMA6A, SEMA6A-AS1, SENP6, SENP7, SEPTIN10, SEPTIN7, SEPTIN9, SERAC1, SERBP1, SERGEF, SERPINE1, SESTD1, SET, SETBP1, SETD2, SETD5, SETD6, SETDB1, SETX, SF3B1, SFI1, SFMBT1, SFPQ, SFXN1, SFXN2, SFXN4, SGCE, SGK1, SGMS1, SGMS2, SGO2, SGPL1, SGPP2, SGSH, SH2D2A, SH3BGRL, SH3D19, SH3GL3, SH3GLB2 (PMID 33212167)
- SH3KBP1, SH3PXD2B, SHANK2, SHLD2, SHOC2, SHPRH, SHROOM2, SHROOM4, SHTN1, SIAE, SIAH1, SIK1, SIM1, SIMC1, SIN3A, SIPA1L1, SIPA1L2, SIRPA, SKAP1, SKIC3, SKIL, SKP2, SLAIN1, SLC10A7, SLC12A8, SLC15A4, SLC16A1, SLC16A13, SLC16A4, SLC16A7, SLC16A9, SLC17A5, SLC18B1, SLC19A1, SLC19A2, SLC1A1, SLC1A4, SLC25A1, SLC25A10, SLC25A11, SLC25A12, SLC25A13, SLC25A17, SLC25A24, SLC25A26, SLC25A35, SLC25A36, SLC25A37, SLC25A6, SLC26A2, SLC29A1, SLC29A4, SLC2A1, SLC2A13, SLC2A4, SLC2A6, SLC30A7, SLC30A9, SLC33A2, SLC34A2, SLC35A3, SLC35B2, SLC35F5, SLC36A4, SLC37A4, SLC38A1, SLC38A2, SLC39A13, SLC39A14, SLC39A4, SLC41A2, SLC41A3, SLC44A1, SLC44A5, SLC4A4, SLC4A7, SLC5A3, SLC66A3, SLC6A15, SLC6A6, SLC6A9, SLC75A1, SLC7A1, SLC7A11, SLC7A2, SLC7A5, SLC8A1, SLC9A7, SLCO2A1, SLCO4C1, SLFN13, SLIT3, SLITRK5, SLK, SMAD1, SMAD6, SMAD9, SMAP1, SMARCA2, SMARCA5, SMARCAD1, SMARCC1, SMARCC2, SMARCD1, SMC2, SMC3, SMC4, SMC5, SMC6, SMCHD1, SMG6, SMIM1, SMIM10L2B, SMIM30, SMPD2, SMS, SMYD2, SMYD3, SNAP25, SNAPC1, SNAPC3, SNAPC5, SNAPIN, SND1, SNHG3, SNORA33, SNORA73B, SNORD100, SNORD101, SNRNP35, SNRPE, SNRPEP4, SNRPGP10, SNTB1, SNX10, SNX13, SNX14, SNX17, SNX21, SNX24, SNX25, SNX29, SNX5, SNX6, SOCS5, SOCS6, SORBS1, SORCS2, SORT1, SOS1 (PMID 33212167)
- SOWAHC, SOX11, SOX6, SP1, SP2, SP3, SP4, SPAG17, SPAG4, SPART, SPAST, SPATA13, SPATA6, SPATA6L, SPATS2L, SPC25, SPCS3, SPEF2, SPEN, SPICE1, SPIDR, SPIN1, SPIRE1, SPOCK1, SPOCK3, SPOPL, SPP1, SPPL2A, SPPL3, SPRY1, SPRY3, SPRYD3, SPRYD7, SPTLC2, SQLE, SREBF1, SREBF2, SREK1, SRFBP1, SRGAP1, SRGAP2C, SRP54, SRP72, SRP9, SRPK2, SRPRA, SRPX, SRRM3, SRSF1, SRSF10, SRSF11, SRSF2, SRSF3, SRSF7, SSB, SSBP2, SSPN, SSR1, ST3GAL1, ST3GAL3, ST3GAL5, ST6GAL1, ST6GALNAC3, ST7, STAG1, STAG3L2, STAM2, STARD4, STARD4-AS1, STAT1, STAT4, STAT6, STAU2, STEAP2, STIL, STIM2, STK17A, STK3, STK33, STK39, STON1, STRADB, STRBP, STRN, STS, STT3A, STT3B, STUM, STX17, STX2, STX8, STXBP3, STXBP5, STXBP6, STYX, SUB1, SUCLG2, SUDS3, SUGCT, SUMF1, SUMF2, SUMO1, SUN2, SUPT16H, SUPT3H, SURF1, SUSD1, SUSD4, SUZ12, SVBP, SVIL, SVIL2P, SWT1, SYCP2, SYNC, SYNCRIP, SYNE2, SYNGR2, SYNGR3, SYPL1, SYT1, SYT11, SYTL2, SYTL3, SYTL4, TAB2, TADA1, TAF10, TAF15, TAF1B, TAF1D, TAF4B, TAFAZZIN, TAMM41, TANC2, TANGO6, TAOK1, TAOK3, TARBP1, TARDBP, TARS1, TBC1D1, TBC1D15, TBC1D19, TBC1D22A, TBC1D30, TBC1D32, TBC1D4, TBC1D5, TBC1D8B (PMID 33212167)
- TBCD, TBCE, TBK1, TBL1X, TBL1XR1, TC2N, TCAF1, TCAF1P1, TCAF2, TCAM1P, TCEA1, TCEAL4, TCEAL9, TCERG1, TCF12, TCF19, TCF20, TCF4, TCF7, TCF7L2, TCHP, TCIRG1, TCP1, TCP11L2, TCTN1, TCTN2, TDRD3, TEAD1, TEAD2, TEAD3, TENM2, TENM3, TENM4, TENT4A, TENT4B, TERF1, TET1, TET2, TEX2, TEX9, TFB1M, TFG, TFPI2, TGFB1I1, TGFB2, TGFB2-AS1, TGFBI, TGFBR1, TGFBR3, TGIF1, TGS1, THADA, THAP12, THAP5, THBS1, THOC1, THOC2, THOC7, THRAP3, THRB, THSD7B, THTPA, THUMPD3, TIA1, TIAM1, TIAM2, TIGD2, TIMM10B, TIMM21, TIMM9, TINAG, TINF2, TJP1, TLCD1, TLCD3A, TLCD4, TLE4, TLK1, TLK2, TLL1, TM2D2, TM4SF18, TM9SF2, TM9SF3, TMA16, TMCC1, TMCO6, TMED10, TMED5, TMED7, TMEM101, TMEM106A, TMEM106B, TMEM108, TMEM117, TMEM120A, TMEM123, TMEM126A, TMEM131, TMEM131L, TMEM135, TMEM141, TMEM144, TMEM164, TMEM165, TMEM168, TMEM170B, TMEM178B, TMEM184C, TMEM214, TMEM223, TMEM230, TMEM234, TMEM255A, TMEM263, TMEM37, TMEM41B, TMEM45A, TMEM60, TMEM63A, TMEM65, TMEM67, TMEM69, TMEM74B, TMEM8B, TMEM97, TMF1, TMOD3, TMPO, TMPO-AS1, TMPPE, TMSB4X, TMTC2, TMTC3, TMTC4, TMX1, TNFAIP6, TNFAIP8, TNFRSF14, TNFRSF19, TNFSF10, TNIK, TNPO1, TNRC6A, TNRC6B, TNRC6C, TNS1, TOM1L1, TOMM20, TOP2A (PMID 33212167)
- TOP2B, TOPBP1, TOR1AIP1, TOR3A, TOX, TP53BP1, TP53BP2, TPBGL, TPD52, TPGS2, TPK1, TPM1, TPM1-AS, TPM4, TPP1, TPP2, TPT1, TPX2, TRA2A, TRA2B, TRABD2A, TRABD2B, TRAF5, TRAM1, TRAM1L1, TRAPPC11, TRAPPC2, TRAPPC8, TRAPPC9, TRDMT1, TRHDE, TRIM24, TRIM32, TRIM33, TRIM37, TRIM41, TRIM59, TRIM65, TRIM9, TRIO, TRIOBP, TRIP12, TRIQK, TRMT10C, TRMT2A, TRMT61B, TRNT1, TRPC3, TRPC4, TRPS1, TRPT1, TSEN2, TSHZ1, TSHZ3, TSKU, TSNARE1, TSPAN1, TSPAN12, TSPAN13, TSPAN2, TSPAN31, TSPAN6, TTC12, TTC14, TTC17, TTC21B, TTC21B-AS1, TTC27, TTC28, TTC3, TTC31, TTC39B, TTC5, TTC7B, TTF1, TTK, TTLL5, TTLL7, TUBA3D, TUBB, TUBBP1, TUBE1, TUBGCP3, TUBGCP5, TULP4, TUSC3, TUT4, TVP23B, TWSG1, TXLNG, TXLNGY, TXNDC16, TXNIP, TXNRD3, TYSND1, U2SURP, UAP1, UBA2, UBA5, UBA6, UBAP2, UBE2D3, UBE2E2, UBE2K, UBE2Q2, UBE2R2, UBE2V2, UBE3A, UBE4B, UBP1, UBR3, UBTD2, UBXN4, UBXN8, UCA1, UCHL5, UCKL1, UCP2, UFM1, UFSP2, UGCG, UGGT1, UGGT2, UGP2, UGT1A6, UGT1A9, UGT2B7, UGT8, UHRF2, ULK4, UMAD1, UNC13B, UNC5B, UNC5C, UPF3A, UQCRC2, URI1, USO1, USP1, USP10, USP12, USP13, USP14, USP15, USP16, USP24, USP25, USP28, USP32, USP34 (PMID 33212167)
